methylparaoxon
Lumbricus terrestris, Comparative Toxicogenomics Database, MeSH C008480

Interactions in context:
- methylparaoxon results in increased phosphorylation of and results in decreased activity of ACHE protein (PMID 17705652)
- pralidoxime inhibits the reaction [methylparaoxon results in increased phosphorylation of and results in decreased activity of ACHE protein] (PMID 17705652)
